MNXR199655: reaction in the MetaNetX namespace

Reaction: diphosphate + 3-amino-5-hydroxybenzoyl-adenylate = H(+) + ATP + 3-amino-5-hydroxybenzoate
Mass and charge balanced.
Compounds:
- diphosphate (MNXM11; chebi:33019), HO7P2, charge -3, SMILES [H]OP(=O)([O-])OP(=O)([O-])[O-]
- 3-amino-5-hydroxybenzoyl-adenylate (MNXM1559648; metacycM:CPD-25390), C17H18N6O9P, charge -1, SMILES NC1=CC(O)=CC(C(=O)OP(=O)([O-])OC[C@H]2O[C@@H](N3C=NC4=C(N)N=CN=C43)[C@H](O)[C@@H]2O)=C1
- H(+) (MNXM1; mnx:PROTON), H, charge 1, SMILES [H+]
- ATP (MNXM3; chebi:30616), C10H12N5O13P3, charge -4, SMILES NC1=NC=NC2=C1N=CN2[C@@H]1O[C@H](COP(=O)([O-])OP(=O)([O-])OP(=O)([O-])[O-])[C@@H](O)[C@H]1O
- 3-amino-5-hydroxybenzoate (MNXM6786; chebi:71959), C7H6NO3, charge -1, SMILES NC1=CC(O)=CC(C(=O)[O-])=C1

The same reaction in each source database:
- MetaCyc RXN-22929: 3-amino-5-hydroxybenzoate + ATP + H+ => 3-amino-5-hydroxybenzoyl-adenylate + diphosphate
